Organism: Ralstonia pickettii (strain 12J)

Sub-pathway: D-glyceraldehyde 3-phosphate and pyruvate from D-galactonate
Step 1 of 3: D-galactonate dehydratase, gene dgoD (Rpic_2990), UniProt B2UCA8, EC 4.2.1.6
  D-galactonate = 2-dehydro-3-deoxy-D-galactonate + H2O [RHEA:18649]
  Cofactors: Mg(2+)
  Evidence for the pathway: by sequence model

Pathway: D-galactonate degradation (carbohydrate acid metabolism) in Ralstonia pickettii (strain 12J).
